Pathway figure: VANTED integrated pathway map of quantitative regulation of metabolites and enzymes of primary metabolism under nitrogen limitation in Chlamydomonas reinhardtii
Paper: System Response of Metabolic Networks in Chlamydomonas reinhardtii to Total Available Ammonium. Do Yup Lee, et al. Mol Cell Proteomics. 2012 Oct;11(10):973-988. PMC3494149, Fig. 6
Automatic matches of the figure's words to Homo sapiens gene names (unchecked): GIP, PVR, BCC3, PALM, CIT, MDH2, MAL, UROS

Caption: VANTED integrated pathway map of quantitative regulation of metabolites and enzymes of primary metabolism under nitrogen limitation in Chlamydomonas reinhardtii. Reduced total nitrogen availability at half the normal starting nitrogen conditions (50% N; 200 mg/L NH4Cl) are compared respectively to normal nitrogen conditions (100% N; 400 mg/L NH4Cl), given for 10 h (left panel) and 18 h (right panel) after inoculation. VANTED visualizations for all other time points and nitrogen conditions are given as supplemental material. Red: Up-regulated; Blue: Down-regulated metabolites (circles) or proteins (squares) in comparison to 100% standard nitrogen (400 mg/L NH4Cl) at p < 0.05. White: Metabolites or proteins were not found differentially regulated.
